Pathway: tetrahydrofolate interconversion
Organism: Lactobacillus johnsonii (strain CNCM I-12250 / La1 / NCC 533)

Class: One-carbon metabolism

Member: Formate--tetrahydrofolate ligase, gene fhs (LJ_1188), UniProt Q74JC1, EC 6.3.4.3
  (6S)-5,6,7,8-tetrahydrofolate + formate + ATP = (6R)-10-formyltetrahydrofolate + ADP + phosphate [RHEA:20221]
  Evidence for the pathway: by sequence model
Member: Bifunctional protein FolD 1, gene folD1 (LJ_1215), UniProt Q74J95, EC 1.5.1.5, 3.5.4.9
  (6R)-5,10-methylene-5,6,7,8-tetrahydrofolate + NADP(+) = (6R)-5,10-methenyltetrahydrofolate + NADPH [RHEA:22812]
  (6R)-5,10-methenyltetrahydrofolate + H2O = (6R)-10-formyltetrahydrofolate + H(+) [RHEA:23700]
  Evidence for the pathway: by sequence model
Member: Bifunctional protein FolD 2, gene folD2 (LJ_1550), UniProt Q74IM0, EC 1.5.1.5, 3.5.4.9
  (6R)-5,10-methylene-5,6,7,8-tetrahydrofolate + NADP(+) = (6R)-5,10-methenyltetrahydrofolate + NADPH [RHEA:22812]
  (6R)-5,10-methenyltetrahydrofolate + H2O = (6R)-10-formyltetrahydrofolate + H(+) [RHEA:23700]
  Evidence for the pathway: by sequence model
Member: Serine hydroxymethyltransferase, gene glyA (LJ_0263), UniProt Q74LC1, EC 2.1.2.1
  (6R)-5,10-methylene-5,6,7,8-tetrahydrofolate + glycine + H2O = (6S)-5,6,7,8-tetrahydrofolate + L-serine [RHEA:15481]
  Cofactors: pyridoxal 5'-phosphate
  Location: Cytoplasm
  Function: Catalyzes the reversible interconversion of serine and glycine with tetrahydrofolate (THF) serving as the one-carbon carrier. This reaction serves as the major source of one-carbon groups required for the biosynthesis of purines, thymidylate, methionine, and other important biomolecules. Also exhibits THF-independent aldolase activity toward beta-hydroxyamino acids, producing glycine and aldehydes, via a retro-aldol mechanism.
  Evidence for the pathway: by sequence model
